Relations of Homo sapiens H4C4 in NCI Pathway Interaction Database, through Pathway Commons
Pathway Commons derived these pairs by rule from the database's reactions. Any PMIDs belong to those reactions, and may not test the pair.

H4C4 has its state changed by HDAC10 [PMID 8843877, 9139820, 9150135, 9150137, 9651585, 9790534 and 51 more]; HDAC9.